hydroxyquinol 1,2-dioxygenase
EC 1.13.11.37
Class: Oxidoreductases > Acting on single donors with incorporation of molecular oxygen (oxygenases) > With incorporation of two atoms of oxygen
Systematic name: hydroxyquinol:oxygen 1,2-oxidoreductase (ring-opening)
Also called: hydroxyquinol dioxygenase; benzene-1,2,4-triol:oxygen 1,2-oxidoreductase (decyclizing); benzene-1,2,4-triol:oxygen 1,2-oxidoreductase (ring-opening)

## Reaction
hydroxyquinol + O2 = maleylacetate

## Reactions in KEGG
Benzene-1,2,4-triol + Oxygen <=> 2-Maleylacetate (R03891)
Benzene-1,2,4-triol + Oxygen <=> 3-Hydroxy-cis,cis-muconate (R04061)

## Substrates
hydroxyquinol; O2

## Products
maleylacetate

## Pathways
Chlorocyclohexane and chlorobenzene degradation (map00361)
Benzoate degradation (map00362)
Metabolic pathways (map01100)
Microbial metabolism in diverse environments (map01120)

## Comment
An iron protein. Highly specific; catechol and pyrogallol are acted on at less than 1% of the rate at which hydroxyquinol is oxidized.

## Orthologs
hydroxyquinol 1,2-dioxygenase (chqB, K04098)

## History
EC 1.13.11.37 created 1989, modified 2013

## References
Sze IS and Dagley S. Properties of salicylate hydroxylase and hydroxyquinol 1,2-dioxygenase purified from Trichosporon cutaneum. J Bacteriol 159:353-9 (1984) PMID:6539772
Ferraroni M et al. Crystal structure of the hydroxyquinol 1,2-dioxygenase from Nocardioides simplex 3E, a key enzyme involved in polychlorinated aromatics biodegradation. J Biol Chem 280:21144-54 (2005) PMID:15772073
Hatta T et al. Cloning and sequence analysis of hydroxyquinol 1,2-dioxygenase gene in 2,4,6-trichlorophenol-degrading Ralstonia pickettii DTP0602 and characterization  of its product. J Biosci Bioeng 87:267-72 (1999) PMID:16232466
